Asah1 (MGI:MGI:1277124)
GO-CAM causal activity model. Organism: Mus musculus.

Annotated activities:
- Asah1 has N-acylsphingosine amidohydrolase activity [PMID 9653654]